Reactions and enzymes of one metabolic pathway
1. (S)-reticuline + O2 = (S)-scoulerine + H2O2
   enzyme: reticuline oxidase (EC 1.21.3.3)
   note: natural substrates
   ids: KEGG R03831; MetaCyc RETICULINE-OXIDASE-RXN; BRENDA BR36965
2. (S)-cheilanthifoline + dioxygen + reduced [NADPH-hemoprotein reductase] = (S)-stylopine + H2O + oxidized [NADPH-hemoprotein reductase]
   enzyme: (S)-stylopine synthase (EC 1.14.19.64)
   note: natural substrates, generic, protein
   ids: MetaCyc 1.1.3.32-RXN
3. (S)-scoulerine + dioxygen + reduced [NADPH-hemoprotein reductase] = (S)-cheilanthifoline + H2O + oxidized [NADPH-hemoprotein reductase]
   enzyme: (S)-cheilanthifoline synthase (EC 1.14.19.65)
   note: natural substrates, generic, protein
   ids: MetaCyc 1.14.21.2-RXN
4. (S)-stylopine + dioxygen + H+ = coptisine + hydrogen peroxide
   enzyme: tetrahydroberberine oxidase (EC 1.3.3.8)
   note: natural substrates
   ids: MetaCyc RXN-20166
Gene names in square brackets are Swiss-Prot proteins with that EC number.

Pathway: coptisine biosynthesis (MetaCyc pathway; reactions matched in BKMS-react)